Organism: Bacillus mycoides (strain KBAB4) (Bacillus weihenstephanensis)

Member: Acyl carrier protein, gene acpP (BcerKBAB4_3673), UniProt A9VT88
  Location: Cytoplasm
  Function: Carrier of the growing fatty acid chain in fatty acid biosynthesis.
  Evidence for the pathway: by sequence model

Pathway: fatty acid biosynthesis (lipid metabolism) in Bacillus mycoides (strain KBAB4) (Bacillus weihenstephanensis).
